ammonia assimilation cycle I (MetaCyc pathway; reactions matched in BKMS-react)

1. 2 L-glutamate + NAD+ = L-glutamine + 2-oxoglutarate + NADH + H+
   enzyme: glutamate synthase (NADPH) (EC 1.4.1.13) [Escherichia coli K-12 gltB, gltD; Bacillus subtilis subsp. subtilis str. 168 gltA, gltB]; glutamate synthase (NADH) (EC 1.4.1.14) [Saccharomyces cerevisiae S288C GLT1; Arabidopsis thaliana GLT1]
   note: natural substrates
   ids: KEGG R00093; MetaCyc GLUTAMATE-SYNTHASE-NADH-RXN; SABIO-RK 675; BRENDA BR36862
2. ATP + L-glutamate + NH3 = ADP + phosphate + L-glutamine
   enzyme: glutamine synthetase (EC 6.3.1.2) [Homo sapiens GLUL; Mus musculus Glul; Saccharomyces cerevisiae S288C GLN1; Escherichia coli K-12 glnA; Arabidopsis thaliana GLN1-1, GLN1-2, GLN1-3, GLN1-4, GLN1-5, GLN2; Bacillus subtilis subsp. subtilis str. 168 glnA]
   note: natural substrates
   ids: KEGG R00253; MetaCyc GLUTAMINESYN-RXN; SABIO-RK 760; BRENDA BR6443
Gene names in square brackets are Swiss-Prot proteins with that EC number.